SCARA5
Organism: Homo sapiens
Protein name: Scavenger receptor class A member 5

Ligands in cell-cell communication lists:
VWF (von Willebrand factor): listed by CellTalkDB, ConnectomeDB2025, LIANA consensus; PMID 31126000
FTH1 (Ferritin heavy chain): listed by CellPhoneDB v5, ConnectomeDB2025; ligand-receptor; PMID 32907880
FTL (Ferritin light chain): listed by CellPhoneDB v5, ConnectomeDB2025; ligand-receptor; PMID 32907880
HMGB1 (High mobility group protein B1): listed by ConnectomeDB2025; inferred from the human pair; PMID 27647835